Pathway: isopentenyl diphosphate biosynthesis via DXP pathway
Organism: Prochlorococcus marinus subsp. pastoris (strain CCMP1986 / NIES-2087 / MED4)

Class: Isoprenoid biosynthesis

Sub-pathway: isopentenyl diphosphate from 1-deoxy-D-xylulose 5-phosphate
Step 1 of 6: 1-deoxy-D-xylulose 5-phosphate reductoisomerase, gene dxr (PMM1142), UniProt Q7V0W0, EC 1.1.1.267
  1-deoxy-D-xylulose 5-phosphate + NADPH + H(+) => 2-C-methyl-D-erythritol 4-phosphate + NADP(+) [RHEA:13717]
  Cofactors: Mg(2+), Mn(2+)
  Evidence for the pathway: by sequence model
Step 2 of 6: 2-C-methyl-D-erythritol 4-phosphate cytidylyltransferase, gene ispD (PMM0454), UniProt Q7V2M1, EC 2.7.7.60
  2-C-methyl-D-erythritol 4-phosphate + CTP + H(+) = 4-CDP-2-C-methyl-D-erythritol + diphosphate [RHEA:13429]
  Evidence for the pathway: by sequence model
Step 3 of 6: 4-diphosphocytidyl-2-C-methyl-D-erythritol kinase, gene ispE (PMM0932), UniProt Q7V1E2, EC 2.7.1.148
  4-CDP-2-C-methyl-D-erythritol + ATP = 4-CDP-2-C-methyl-D-erythritol 2-phosphate + ADP + H(+) [RHEA:18437]
  Function: Catalyzes the phosphorylation of the position 2 hydroxy group of 4-diphosphocytidyl-2C-methyl-D-erythritol.
  Evidence for the pathway: by sequence model
Step 5 of 6: 4-hydroxy-3-methylbut-2-en-1-yl diphosphate synthase (ferredoxin), gene ispG (PMM0676), UniProt Q7V215, EC 1.17.7.1
  (2E)-4-hydroxy-3-methylbut-2-enyl diphosphate + 2 oxidized [2Fe-2S]-[ferredoxin] + H2O = 2-C-methyl-D-erythritol 2,4-cyclic diphosphate + 2 reduced [2Fe-2S]-[ferredoxin] + H(+) [RHEA:26119]
  Cofactors: [4Fe-4S] cluster
  Function: Converts 2C-methyl-D-erythritol 2,4-cyclodiphosphate (ME-2,4cPP) into 1-hydroxy-2-methyl-2-(E)-butenyl 4-diphosphate.
  Evidence for the pathway: by sequence model
Step 6 of 6: 4-hydroxy-3-methylbut-2-enyl diphosphate reductase, gene ispH (PMM0264), UniProt Q7V329, EC 1.17.7.4
  isopentenyl diphosphate + 2 oxidized [2Fe-2S]-[ferredoxin] + H2O = (2E)-4-hydroxy-3-methylbut-2-enyl diphosphate + 2 reduced [2Fe-2S]-[ferredoxin] + 2 H(+) [RHEA:24488]
  dimethylallyl diphosphate + 2 oxidized [2Fe-2S]-[ferredoxin] + H2O = (2E)-4-hydroxy-3-methylbut-2-enyl diphosphate + 2 reduced [2Fe-2S]-[ferredoxin] + 2 H(+) [RHEA:24825]
  Cofactors: [4Fe-4S] cluster
  Function: Catalyzes the conversion of 1-hydroxy-2-methyl-2-(E)-butenyl 4-diphosphate (HMBPP) into a mixture of isopentenyl diphosphate (IPP) and dimethylallyl diphosphate (DMAPP). Acts in the terminal step of the DOXP/MEP pathway for isoprenoid precursor biosynthesis.
  Evidence for the pathway: by sequence model
